Enzyme: DOT1L
Organism: Homo sapiens
Modification: methylation
Protein name: Histone-lysine N-methyltransferase, H3 lysine-79 specific

Substrates and sites (the sources may list a subunit or partner of the modifying enzyme):
1. H3-3B: Lys80 [SIGNOR; PMID 12123582]
2. H3-4: Lys80 [SIGNOR; PMID 12123582]
3. H3C3: Lys80 [SIGNOR; PMID 12123582]